Possible Homo sapiens genes, matched automatically to the figure's text: ADAM17, SOCS3, GAS6, MERTK

Caption: Schematic model indicates that ozone promotes macrophage efferocytosis and alleviates neuropathic pain. Ozone activities AMPK/GAS6/MerTK signaling pathway to promote macrophage efferocytosis and clear the apoptotic cells, inducing SOCS3- mediated neuroinflammation tolerance to attenuate neuropathic pain
Paper: Ozone promotes macrophage efferocytosis and alleviates neuropathic pain by activating the AMPK/Gas6-MerTK/SOCS3 signaling pathway. Shirong Ruan, et al. Front Immunol. 2024;15(NA). PMC11611719, F7
Pathway figure: Schematic model indicates that ozone promotes macrophage efferocytosis and alleviates neuropathic pain
